lytic cellulose monooxygenase (C1-hydroxylating)
KEGG ortholog K19356
Symbol: LPMO9
EC: 1.14.99.54

[Functional classification]
  KEGG Orthology (KO) > Not Included in Pathway or Brite > Unclassified: metabolism > Enzymes with EC numbers
  Enzymes > 1. Oxidoreductases > 1.14  Acting on paired donors, with incorporation or reduction of molecular oxygen > 1.14.99  Miscellaneous > 1.14.99.54  lytic cellulose monooxygenase (C1-hydroxylating)

[Cross-references]
  CAZy: AA9 CBM1

[References]
  Phillips CM et al. Cellobiose dehydrogenase and a copper-dependent polysaccharide monooxygenase potentiate cellulose degradation by Neurospora crassa. ACS Chem Biol 6:1399-406 (2011) PMID:22004347
  Beeson WT et al. Oxidative cleavage of cellulose by fungal copper-dependent polysaccharide monooxygenases. J Am Chem Soc 134:890-2 (2012) PMID:22188218
